Transcription factor: Gata2 (GATA binding protein 2)
Species: Mus musculus
Database: TRRUST v2
Content: regulatory links found by sentence-based text mining and checked by hand

Activated targets (6):
- Angpt2 (angiopoietin 2): PMID 18720385
- Csf2 (colony stimulating factor 2 (granulocyte-macrophage)): PMID 17283044
- Rc3h1 (RING CCCH (C3H) domains 1): PMID 25062971
- Tac2 (tachykinin 2): PMID 15123623
- Smad6 (SMAD family member 6): PMID 21576367
- Lyl1 (lymphoblastomic leukemia 1): PMID 17053063

Repressed targets (1):
- Cebpa (CCAAT/enhancer binding protein alpha): PMID 19620289

Targets reported both ways (1):
- Spi1 (Spi-1 proto-oncogene): PMID 19491391, 19620289, 24583263

Targets, direction not stated (2):
- Nkx6-1 (NK6 homeobox 1): PMID 21472823
- Tshb (thyroid stimulating hormone, beta subunit): PMID 17244762
